Slc25a32 (MGI:MGI:1917156)
Organism: Mus musculus
Type: Gene Ontology causal activity model

Other statements:
- Slc25a32 (located in mitochondrion) [PMID 18614015]